Relations of Homo sapiens ANAPC11 in Comparative Toxicogenomics Database, through Pathway Commons
This database curates links between chemicals and genes. Its gene-to-gene pairs are inferred by rule, often only because both genes are linked to the same chemical, so the cited papers may not show a direct effect.

ANAPC11 has its expression controlled by CYP3A4 [PMID 33884520].
ANAPC11 is affected by 17beta-estradiol [PMID 23019147]; 2-methylcholine [PMID 21179406]; Aroclor 1254 [PMID 16934159]; CGP 52608 [PMID 28238834]; Copper [PMID 30911355]; Lactic Acid [PMID 30851411]; acrolein [PMID 32699268]; all-trans-retinoic acid [PMID 33167477]; alpha-pinene [PMID 32699268]; bisphenol A [PMID 29027980, 29275510]; bortezomib [PMID 17659339]; chelator [PMID 30911355]; copper(II) sulfate [PMID 19549813]; cyclosporin A [PMID 25562108]; dicrotophos [PMID 28302478]; disodium selenite [PMID 18175754]; doxorubicin [PMID 29803840]; gallic acid [PMID 34408198]; hydralazine [PMID 17183730]; ozone [PMID 32699268]; sodium arsenite [PMID 34032870]; tunicamycin [PMID 22378314]; valproic acid [PMID 17183730]; volatile organic compound [PMID 32699268].
ANAPC11 is in a complex with RORA.